Left side:
- spermidine [spermidine(3+)] (inside): CHEBI:57834; formula C7H22N3, charge 3; SMILES [NH3+]CCCC[NH2+]CCC[NH3+]
- n x H(+) [hydron] (outside): CHEBI:15378; formula H, charge 1; SMILES [H+]
Right side:
- spermidine [spermidine(3+)] (outside): CHEBI:57834; formula C7H22N3, charge 3; SMILES [NH3+]CCCC[NH2+]CCC[NH3+]
- n x H(+) [hydron] (inside): CHEBI:15378; formula H, charge 1; SMILES [H+]
Reaction SMILES (left to right): [NH3+]CCCC[NH2+]CCC[NH3+].[H+].[H+].[H+].[H+].[H+]>>[NH3+]CCCC[NH2+]CCC[NH3+].[H+].[H+].[H+].[H+].[H+]
Status: approved, transport across a membrane, chemically balanced.

Enzymes curated in Swiss-Prot (5 proteins, 5 organisms):
- Homo sapiens (Human): SLC18B1, MFS-type transporter SLC18B1 (Q6NT16; physiological direction left-to-right; experimental; PMID:25355561)
- Mus musculus (Mouse): Slc18b1, MFS-type transporter SLC18B1 (D3Z5L6; physiological direction left-to-right; by similarity)
- Rattus norvegicus (Rat): Slc18b1, MFS-type transporter SLC18B1 (D4A9K4; physiological direction left-to-right; by similarity)
- Saccharomyces cerevisiae (strain ATCC 204508 / S288c) (Baker's yeast): TPO1, Polyamine transporter 1 (Q07824; physiological direction left-to-right; curator inference; PMID:15637075)
- Schizosaccharomyces pombe (strain 972 / ATCC 24843) (Fission yeast): shp2, Polyamine transporter shp2 (O74829; physiological direction left-to-right; by similarity)

Literature: PMID:25355561

These participants make up RHEA:74267: spermidine(in) + n H(+)(out) = spermidine(out) + n H(+)(in)
